Signaling in Macrophage Activation (SBML model, repository sybila/biodivine-boolean-models) (part 3 of 4)

Publication: PMID 18433497

BACKGROUND: The complex yet flexible cellular response to pathogens is orchestrated by the interaction of multiple signalling and metabolic pathways. The molecular regulation of this response has been studied in great detail but comprehensive and unambiguous diagrams describing these events are generally unavailable. Four key signalling cascades triggered early-on in the innate immune response are the toll-like receptor, interferon, NF-kappaB and apoptotic pathways, which co-operate to defend cells against a given pathogen. However, these pathways are commonly viewed as separate entities rather than an integrated network of molecular interactions. RESULTS: Here we describe the construction of a logically represented pathway diagram which attempts to integrate these four pathways central to innate immunity using a modified version of the Edinburgh Pathway Notation. The pathway map is available in a number of electronic formats and editing is supported by yEd graph editor software. CONCLUSION: The map presents a powerful visual aid for interpreting the available pathway interaction knowledge and underscores the valuable contribution well constructed pathway diagrams make to communicating large amounts of molecular interaction data. Furthermore, we discuss issues with the limitations and scalability of pathways presented in this fashion, explore options for automated layout of large pathway networks and demonstrate how such maps can aid the interpretation of functional studies.

- IFNAR [cytosol]: symbol S_282; initial 0; levels 0-1. Uniprot ID: P17181 Uniprot ID: P48551
- IPARP [cytosol]: symbol S_283; initial 0; levels 0-1
- IFNAgene [cytosol]: symbol S_284; initial 0; levels 0-1
- TLR1_TLR2_TIRAP_MYD88_IRAK2_IRAK1_IRAK4 [cytosol]: symbol S_285; initial 0; levels 0-1
- IFNGR1 [cytosol]: symbol S_286; initial 0; levels 0-1. Interferon gamma receptor 1 [Homo sapiens
- Cell_Shrinkage [cytosol]: symbol S_287; initial 0; levels 0-1
- TNF_TNFRSF1A_FADD_TRADD_TRAF2_RIPK1 [cytosol]: symbol S_288; initial 0; levels 0-1
- IRF7_IRF7nucleus [cytosol]: symbol S_289; initial 0; levels 0-1
- G1P3gene [cytosol]: symbol S_290; initial 0; levels 0-1. Uniprot ID: P09912
- BIRC4cytoplasm [cytosol]: symbol S_291; initial 0; levels 0-1
- CFLARgene [cytosol]: symbol S_292; initial 0; levels 0-1
- NOS2Agene [cytosol]: symbol S_293; initial 0; levels 0-1. Uniport ID: P35228
- DFFA [cytosol]: symbol S_294; initial 0; levels 0-1. Uniprot ID: O00273
- TNFRSF10Bgene [cytosol]: symbol S_295; initial 0; levels 0-1. Uniport ID: O14763
- CASP9 [cytosol]: symbol S_296; initial 0; levels 0-1. Caspase 9, apoptosis-related cysteine peptidase [Homo sapiens (human)]
- CASP3cytoplasm [cytosol]: symbol S_297; initial 0; levels 0-1. Uniprot ID: Q95ND5
- BCL2_BAX [cytosol]: symbol S_298; initial 0; levels 0-1. Uniprot ID: P10415 Uniprot ID: Q07812
- CASP1 [cytosol]: symbol S_299; initial 0; levels 0-1. Uniprot ID: P29466
- MAP3K7IP1 [cytosol]: symbol S_300; initial 0; levels 0-1. Uniprot ID: Q15750
- RELAp65_NFBK1p50nucleus [cytosol]: symbol S_301; initial 0; levels 0-1
- PDCD8mitochondria [cytosol]: symbol S_302; initial 0; levels 0-1. Uniport ID: O95831
- BAG4 [cytosol]: symbol S_303; initial 0; levels 0-1. Unprot ID: O95429
- IFIT1gene [cytosol]: symbol S_304; initial 0; levels 0-1. Uniprot ID: P09914
- BCL2A1gene [cytosol]: symbol S_305; initial 0; levels 0-1. Uniprot ID: Q16548
- TNFRSF10A [cytosol]: symbol S_306; initial 0; levels 0-1. Uniport ID: O00220
- EIF2AK2_PRKRA [cytosol]: symbol S_307; initial 0; levels 0-1. Uniprot ID: P19525 Uniprot ID: Q4V8C7
- CD40 [cytosol]: symbol S_308; initial 0; levels 0-1
- IRF2 [cytosol]: symbol S_309; initial 0; levels 0-1. Uniprot ID: P14316
- ISGF3cytoplasm [cytosol]: symbol S_310; initial 0; levels 0-1. Uniport ID: Q00978
- TRADD [cytosol]: symbol S_311; initial 0; levels 0-1. TNFRSF1A-associated via death domain [Homo sapiens (human)]
- CHUK [cytosol]: symbol S_312; initial 0; levels 0-1. Uniprot ID: O15111
- TLR2_TLR6 [cytosol]: symbol S_313; initial 0; levels 0-1. Uniprot ID: O60603 Uniprot ID: Q9Y2C9
- MYD88 [cytosol]: symbol S_314; initial 0; levels 0-1. Myeloid differentiation primary response 88 [Homo sapiens(human)] Uniprot ID: Q99836
- STAT1gene [cytosol]: symbol S_315; initial 0; levels 0-1. Uniport ID: P42224
- HSPA1A [cytosol]: symbol S_316; initial 0; levels 0-1. Uniprot ID: P08107
- STAT1_STAT1nucleus_p2 [cytosol]: symbol S_317; initial 0; levels 0-1
- TLR3_TICAM1_TICAM2_TRAF6 [cytosol]: symbol S_318; initial 0; levels 0-1. Uniprot ID: O15455 Uniprot ID: Q8IUC6 Uniprot ID: Q86XR7 Uniprot ID: Q9Y4K3
- IFNGR [cytosol]: symbol S_319; initial 0; levels 0-1. interferon gamma receptor 1 [Homo sapiens
- ProCASP7 [cytosol]: symbol S_320; initial 0; levels 0-1
- IL1Bgene [cytosol]: symbol S_321; initial 0; levels 0-1. Uniprot ID: P01584

Logical rules
- Inactive_DNA_Repair [cytosol]: level 1 if S_283 = 1; otherwise 0
   inputs: IPARP [cytosol] (activates)
- TNF_TNFRSF1A_FADD_TRADD [cytosol]: level 1 if S_243 = 1 and S_311 = 1 and S_248 = 1; otherwise 0
   inputs: TRADD [cytosol] (activates), FADD [cytosol] (activates), TNF_TNFRSF1A [cytosol] (activates)
- TNF_TNFRSF1B [cytosol]: level 1 if S_178 = 1 and S_30 = 1; otherwise 0
   inputs: TNFRSF1B [cytosol] (activates), TNF [extracellular] (activates)
- PRKRA [cytosol]: level 1 if S_232 = 1; otherwise 0
   inputs: External_Activator [extracellular] (activates)
- TLR4_TICAM1_TICAM2 [cytosol]: level 1 if S_93 = 1 and S_104 = 1 and S_131 = 1; otherwise 0
   inputs: TICAM1 [cytosol] (activates), TLR4 [cytosol] (activates), TICAM2 [cytosol] (activates)
- DIABLOcytoplasm [cytosol]: level 1 if S_159 = 1 and (S_74 = 1 or S_103 = 1 or S_209 = 1); otherwise 0
   inputs: BAK1 [cytosol] (activates), DIABLOmitochondria [cytosol] (activates), tBID [cytosol] (activates), BAX [cytosol] (activates)
- TLR3_TICAM1_TICAM2_RIPK1_RIPK3 [cytosol]: level 1 if S_258 = 1 and S_262 = 1; otherwise 0
   inputs: TLR3_TICAM1_TICAM2_RIPK1 [cytosol] (activates), RIPK3 [cytosol] (activates)
- CASP3nucleus [cytosol]: level 1 if S_297 = 1; otherwise 0
   inputs: CASP3cytoplasm [cytosol] (activates)
- CFLAR [cytosol]: level 1 if S_232 = 1; otherwise 0
   inputs: External_Activator [extracellular] (activates)
- TP53cytoplasm [cytosol]: level 1 if S_307 = 1; otherwise 0
   inputs: EIF2AK2_PRKRA [cytosol] (activates)
- ProCASP10 [cytosol]: level 1 if S_232 = 1; otherwise 0
   inputs: External_Activator [extracellular] (activates)
- APAF1 [cytosol]: level 1 if S_232 = 1; otherwise 0
   inputs: External_Activator [extracellular] (activates)
- TBK1 [cytosol]: level 1 if S_232 = 1; otherwise 0
   inputs: External_Activator [extracellular] (activates)
- TNFSF13B_TNFRSF17_TRAF5 [cytosol]: level 1 if S_17 = 1 and S_114 = 1; otherwise 0
   inputs: TRAF5 [cytosol] (activates), TNFSF13B_TNFRSF17 [cytosol] (activates)
- RELAp65_NFKB1p50cytoplasm [cytosol]: level 1 if S_188 = 1 and (S_19 = 1 or S_312 = 1 or S_134 = 1 or S_14 = 1 or S_206 = 1 or S_111 = 1); otherwise 0
   inputs: RPS6KA5 [cytosol] (activates), CHUK [cytosol] (activates), PRKCZ [cytosol] (activates), TBK1 [cytosol] (activates), NFKBIA_RELAp65_NFKB1p50 [cytosol] (activates), MAP3K7 [cytosol] (activates), IKBKB [cytosol] (activates)
- TNFSF13B_TNFRSF17 [cytosol]: level 1 if S_215 = 1 and S_146 = 1; otherwise 0
   inputs: TNFSF13B [extracellular] (activates), TNFRSF17 [cytosol] (activates)
- TLR7_TLR7 [cytosol]: level 1 if S_125 = 1 and S_273 = 1; otherwise 0
   inputs: TLR7 [cytosol] (activates), ssRNA [cytosol] (activates)
- RPS6KA5 [cytosol]: level 1 if S_232 = 1; otherwise 0
   inputs: External_Activator [extracellular] (activates)
- IRF3_IRF3nucleus [cytosol]: level 1 if S_174 = 1; otherwise 0
   inputs: IRF3_IRF3cytoplasm [cytosol] (activates)
- BBC3gene [cytosol]: level 1 if S_56 = 1; otherwise 0
   inputs: TP53nucleus [cytosol] (activates)
- TRAF2gene [cytosol]: level 1 if S_301 = 1; otherwise 0
   inputs: RELAp65_NFBK1p50nucleus [cytosol] (activates)
- FASLG_FAS_FADD_FAF1_DAXX_CFLAR [cytosol]: level 1 if S_224 = 1 and S_10 = 1; otherwise 0
   inputs: FASLG_FAS_FADD_FAF1_DAXX [cytosol] (activates), CFLAR [cytosol] (activates)
- IRF1gene [cytosol]: level 1 if S_317 = 1; otherwise 0
   inputs: STAT1_STAT1nucleus_p2 [cytosol] (activates)
- NFKB2p52_NFKB2p52cytoplasm [cytosol]: level 1 if S_229 = 1 and S_61 = 1; otherwise 0
   inputs: NFKB2p100_NFKB2p100_Ub [cytosol] (activates), Proteasome [cytosol] (activates)
- CD40_CD40LG_TRAF3 [cytosol]: level 1 if S_269 = 1 and S_201 = 1; otherwise 0
   inputs: TRAF3 [cytosol] (activates), CD40_CD40LG [cytosol] (activates)
- BAD [cytosol]: level 1 if S_107 = 1; otherwise 0
   inputs: Mitochondrial_Activator [extracellular] (activates)
- CXCL10gene [cytosol]: level 1 if S_148 = 1 and (S_40 = 1 or S_20 = 1) or S_36 = 1; otherwise 0
   inputs: IRF3_IRF7nucleus [cytosol] (activates), ISGF3nucleus [cytosol] (activates), CBP [cytosol] (activates), IRF3_IRF3nucleus [cytosol] (activates)
- FASgene [cytosol]: level 1 if S_301 = 1; otherwise 0
   inputs: RELAp65_NFBK1p50nucleus [cytosol] (activates)
- TNFRSF1B [cytosol]: level 1 if S_232 = 1; otherwise 0
   inputs: External_Activator [extracellular] (activates)
- IFIT2gene [cytosol]: level 1 if S_148 = 1 and (S_40 = 1 or S_20 = 1) or S_36 = 1; otherwise 0
   inputs: IRF3_IRF7nucleus [cytosol] (activates), ISGF3nucleus [cytosol] (activates), CBP [cytosol] (activates), IRF3_IRF3nucleus [cytosol] (activates)
- TLR9 [cytosol]: level 1 if S_232 = 1; otherwise 0
   inputs: External_Activator [extracellular] (activates)
- IRF2gene [cytosol]: level 1 if S_115 = 1; otherwise 0
   inputs: IRF1_IRF1nucleus [cytosol] (activates)
- TNF_TNFRSF1B_TRAF2 [cytosol]: level 1 if S_3 = 1 and S_91 = 1; otherwise 0
   inputs: TRAF2cytoplasm [cytosol] (activates), TNF_TNFRSF1B [cytosol] (activates)
- TLR3_TLR3 [cytosol]: level 1 if S_157 = 1 and S_51 = 1; otherwise 0
   inputs: dsRNA [cytosol] (activates), TLR3 [cytosol] (activates)
- ISGF3nucleus [cytosol]: level 1 if S_310 = 1; otherwise 0
   inputs: ISGF3cytoplasm [cytosol] (activates)
- APAF1_CYCS [cytosol]: level 1 if S_13 = 1 and S_214 = 1; otherwise 0
   inputs: APAF1 [cytosol] (activates), CYCScytoplasm [cytosol] (activates)
- NFKB2p52_NFKB2p52nucleus [cytosol]: level 1 if S_25 = 1; otherwise 0
   inputs: NFKB2p52_NFKB2p52cytoplasm [cytosol] (activates)
- BIRC2 [cytosol]: level 1 if S_232 = 1; otherwise 0
   inputs: External_Activator [extracellular] (activates)
- IRF3_IRF7nucleus [cytosol]: level 1 if S_226 = 1; otherwise 0
   inputs: IRF3_IRF7cytoplasm [cytosol] (activates)
- STAT1 [cytosol]: level 1 if S_319 = 1; otherwise 0
   inputs: IFNGR [cytosol] (activates)
- TLR6 [cytosol]: level 1 if S_232 = 1; otherwise 0
   inputs: External_Activator [extracellular] (activates)
- APAF1gene [cytosol]: level 1 if S_56 = 1; otherwise 0
   inputs: TP53nucleus [cytosol] (activates)
- TLR7_MYD88_TRAF6_IRF5 [cytosol]: level 1 if S_18 = 1 and S_116 = 1 and S_314 = 1 and not (S_140 = 1); otherwise 0
   inputs: TLR7_TLR7 [cytosol] (activates), IRF5 [cytosol] (inhibits), TRAF6 [cytosol] (activates), MYD88 [cytosol] (activates)
- IFNAR1 [cytosol]: level 1 if S_232 = 1; otherwise 0
   inputs: External_Activator [extracellular] (activates)
- TLR5_MYD88_IRAK1_IRAK4_TRAF6 [cytosol]: level 1 if S_161 = 1 and S_116 = 1; otherwise 0
   inputs: TRAF6 [cytosol] (activates), TLR5_MYD88_IRAK1_IRAK4 [cytosol] (activates)
- PKC [cytosol]: level 1 if S_145 = 1; otherwise 0
   inputs: IRF1_IRF1_Activator [extracellular] (activates)
- IRAK4 [cytosol]: level 1 if S_232 = 1; otherwise 0
   inputs: External_Activator [extracellular] (activates)
- TLR3 [cytosol]: level 1 if S_232 = 1; otherwise 0
   inputs: External_Activator [extracellular] (activates)
- Ub [cytosol]: level 1 if S_232 = 1; otherwise 0
   inputs: External_Activator [extracellular] (activates)
- TLR5 [cytosol]: level 1 if S_232 = 1; otherwise 0
   inputs: External_Activator [extracellular] (activates)
- IRF8 [cytosol]: level 1 if S_309 = 1 or S_115 = 1; otherwise 0
   inputs: IRF2 [cytosol] (activates), IRF1_IRF1nucleus [cytosol] (activates)
- ENDOGcytoplasm [cytosol]: level 1 if S_103 = 1 and S_95 = 1; otherwise 0
   inputs: tBID [cytosol] (activates), ENDOGmitochondria [cytosol] (activates)
- TP53nucleus [cytosol]: level 1 if S_11 = 1; otherwise 0
   inputs: TP53cytoplasm [cytosol] (activates)
- TLR7_MYD88_IRAK1_IRAK4_TRAF6 [cytosol]: level 1 if S_280 = 1 and S_116 = 1; otherwise 0
   inputs: TRAF6 [cytosol] (activates), TLR7_MYD88_IRAK1_IRAK4 [cytosol] (activates)
- TLR3_TICAM1_TICAM2 [cytosol]: level 1 if S_35 = 1 and S_104 = 1 and S_131 = 1; otherwise 0
   inputs: TLR3_TLR3 [cytosol] (activates), TICAM1 [cytosol] (activates), TICAM2 [cytosol] (activates)
- Inactivation_of_Protein_Synthesis [cytosol]: level 1 if S_200 = 1; otherwise 0
   inputs: EIF2S1 [cytosol] (activates)
- TLR9_MYD88_TRAF6 [cytosol]: level 1 if S_231 = 1; otherwise 0
   inputs: TLR9_MYD88_IRAK1_IRAK4_TRAF6 [cytosol] (activates)
- Proteasome [cytosol]: level 1 if S_232 = 1; otherwise 0
   inputs: External_Activator [extracellular] (activates)
- Apoptosis [cytosol]: level 1 if S_180 = 1 or S_1 = 1 or S_59 = 1 or S_287 = 1; otherwise 0
   inputs: Inactivation_of_Protein_Synthesis [cytosol] (activates), Inactive_DNA_Repair [cytosol] (activates), Cell_Shrinkage [cytosol] (activates), DNA_Fragmentation [cytosol] (activates)
- IFNGR2 [cytosol]: level 1 if S_232 = 1; otherwise 0
   inputs: External_Activator [extracellular] (activates)
- TLR2_TLR6_TOLLIP_MYD88_IRAK1_IRAK4_TRAF6 [cytosol]: level 1 if S_250 = 1 and S_116 = 1; otherwise 0
   inputs: TLR2_TLR6_TOLLIP_MYD88_IRAK1_IRAK4 [cytosol] (activates), TRAF6 [cytosol] (activates)
- STAT1_STAT2 [cytosol]: level 1 if S_41 = 1 and S_98 = 1; otherwise 0
   inputs: STAT1 [cytosol] (activates), STAT2 [cytosol] (activates)
- ICAM1gene [cytosol]: level 1 if S_317 = 1; otherwise 0
   inputs: STAT1_STAT1nucleus_p2 [cytosol] (activates)
- BAK1gene [cytosol]: level 1 if S_242 = 1; otherwise 0
   inputs: IRF5_IRF5nucleus [cytosol] (activates)
- ILIB_IL1R1 [cytosol]: level 1 if S_151 = 1 and S_233 = 1; otherwise 0
   inputs: ILIB [extracellular] (activates), IL1R1 [cytosol] (activates)
- TNFRSF10B [cytosol]: level 1 if S_232 = 1; otherwise 0
   inputs: External_Activator [extracellular] (activates)
- TNFSF10_TNFRSF10A [cytosol]: level 1 if S_9 = 1 and S_306 = 1; otherwise 0
   inputs: TNFSF10 [extracellular] (activates), TNFRSF10A [cytosol] (activates)
- IRAK1 [cytosol]: level 1 if S_232 = 1; otherwise 0
   inputs: External_Activator [extracellular] (activates)
- BIRC3gene [cytosol]: level 1 if S_301 = 1; otherwise 0
   inputs: RELAp65_NFBK1p50nucleus [cytosol] (activates)
- IFNAR2 [cytosol]: level 1 if S_232 = 1; otherwise 0
   inputs: External_Activator [extracellular] (activates)
- BAK1 [cytosol]: level 1 if S_107 = 1; otherwise 0
   inputs: Mitochondrial_Activator [extracellular] (activates)
- TNFSF10_TNFSF10B [cytosol]: level 1 if S_9 = 1 and S_69 = 1; otherwise 0
   inputs: TNFSF10 [extracellular] (activates), TNFRSF10B [cytosol] (activates)
- TYK2 [cytosol]: level 1 if S_232 = 1; otherwise 0
   inputs: External_Activator [extracellular] (activates)
- IL12Bgene [cytosol]: level 1 if S_115 = 1; otherwise 0
   inputs: IRF1_IRF1nucleus [cytosol] (activates)
- TNF_IKBKG_Complex [cytosol]: level 1 if S_288 = 1 and S_312 = 1 and S_112 = 1 and S_111 = 1; otherwise 0
   inputs: CHUK [cytosol] (activates), IKBKG [cytosol] (activates), TNF_TNFRSF1A_FADD_TRADD_TRAF2_RIPK1 [cytosol] (activates), IKBKB [cytosol] (activates)
- ProCASP3 [cytosol]: level 1 if S_133 = 1; otherwise 0
   inputs: CASP3_Activator [extracellular] (activates)
- IFNB1gene [cytosol]: level 1 if S_301 = 1 and S_154 = 1 and S_40 = 1 and S_148 = 1 and S_20 = 1 or S_242 = 1 or S_317 = 1 or S_20 = 1 or S_36 = 1 or S_115 = 1; otherwise 0
   inputs: ATF2 [cytosol] (activates), IRF5_IRF5nucleus [cytosol] (activates), IRF2 [cytosol] (inhibits), IRF3_IRF7nucleus [cytosol] (activates), ISGF3nucleus [cytosol] (activates), CBP [cytosol] (activates), RELAp65_NFBK1p50nucleus [cytosol] (activates), IRF3_IRF3nucleus [cytosol] (activates), STAT1_STAT1nucleus_p2 [cytosol] (activates), IRF1_IRF1nucleus [cytosol] (activates)
- IFR5gene [cytosol]: level 1 if S_241 = 1 or S_56 = 1; otherwise 0
   inputs: STAT1_STAT1_IRF9nucleus [cytosol] (activates), TP53nucleus [cytosol] (activates)
- IRF5_IRF7nucleus [cytosol]: level 1 if S_185 = 1; otherwise 0
   inputs: IRF5_IRF7cytoplasm [cytosol] (activates)
- TOLLIP [cytosol]: level 1 if S_232 = 1; otherwise 0
   inputs: External_Activator [extracellular] (activates)
- TNFSF10_TNFSF10B_FADD [cytosol]: level 1 if S_75 = 1 and S_248 = 1; otherwise 0
   inputs: FADD [cytosol] (activates), TNFSF10_TNFSF10B [cytosol] (activates)
- CASP8 [cytosol]: level 1 if S_221 = 1 and (S_23 = 1 or S_224 = 1 or S_264 = 1 or S_85 = 1); otherwise 0
   inputs: FASLG_FAS_FADD_FAF1_DAXX_CFLAR [cytosol] (activates), FASLG_FAS_FADD_FAF1_DAXX [cytosol] (activates), TNFSF10_TNFRSF10A_FADD [cytosol] (activates), ProCASP8 [cytosol] (activates), TNFSF10_TNFSF10B_FADD [cytosol] (activates)
- BAG4_TNFRSF1A [cytosol]: level 1 if S_303 = 1 and S_171 = 1; otherwise 0
   inputs: BAG4 [cytosol] (activates), TNFRSF1A [cytosol] (activates)
- RIPK1 [cytosol]: level 1 if S_232 = 1; otherwise 0
   inputs: External_Activator [extracellular] (activates)
- RELB [cytosol]: level 1 if S_232 = 1; otherwise 0
   inputs: External_Activator [extracellular] (activates)
- CASP6nucleus [cytosol]: level 1 if S_176 = 1; otherwise 0
   inputs: CASP6cytoplasm [cytosol] (activates)
- TRAF2cytoplasm [cytosol]: level 1 if S_232 = 1; otherwise 0
   inputs: External_Activator [extracellular] (activates)
- TNF_BAG4_TNFRSF1A [cytosol]: level 1 if S_178 = 1 and S_87 = 1; otherwise 0
   inputs: BAG4_TNFRSF1A [cytosol] (activates), TNF [extracellular] (activates)
- TLR4 [cytosol]: level 1 if S_169 = 1; otherwise 0
   inputs: LPS [cytosol] (activates)
- IL15gene [cytosol]: level 1 if S_115 = 1; otherwise 0
   inputs: IRF1_IRF1nucleus [cytosol] (activates)
- ENDOGmitochondria [cytosol]: level 1 if S_107 = 1; otherwise 0
   inputs: Mitochondrial_Activator [extracellular] (activates)
- CXCL9gene [cytosol]: level 1 if S_317 = 1; otherwise 0
   inputs: STAT1_STAT1nucleus_p2 [cytosol] (activates)
- Apoptosome [cytosol]: level 1 if S_37 = 1 and S_296 = 1; otherwise 0
   inputs: CASP9 [cytosol] (activates), APAF1_CYCS [cytosol] (activates)
- STAT2 [cytosol]: level 1 if S_282 = 1; otherwise 0
   inputs: IFNAR [cytosol] (activates)
- PSMB9gene [cytosol]: level 1 if S_309 = 1 or S_115 = 1; otherwise 0
   inputs: IRF2 [cytosol] (activates), IRF1_IRF1nucleus [cytosol] (activates)
- NFKB2p52_RELBcytoplasm [cytosol]: level 1 if S_190 = 1 and S_61 = 1; otherwise 0
   inputs: NFKB2p100_RELB_Ub [cytosol] (activates), Proteasome [cytosol] (activates)
- IRF3 [cytosol]: level 1 if S_144 = 1 or S_164 = 1; otherwise 0
   inputs: IKBKE_TBK1 [cytosol] (activates), TLR3_TICAM1_TICAM2_TBK1 [cytosol] (activates)
- G1P2gene [cytosol]: level 1 if S_115 = 1 and S_235 = 1 and S_54 = 1 and S_117 = 1 or S_148 = 1 and (S_40 = 1 or S_20 = 1) or S_309 = 1 and S_235 = 1 and S_54 = 1 and S_117 = 1 or S_36 = 1; otherwise 0
   inputs: IRF2 [cytosol] (activates), IRF3_IRF7nucleus [cytosol] (activates), SPI1 [cytosol] (activates), ISGF3nucleus [cytosol] (activates), IRF8 [cytosol] (activates), CBP [cytosol] (activates), IRF3_IRF3nucleus [cytosol] (activates), IRF4 [cytosol] (activates), IRF1_IRF1nucleus [cytosol] (activates)
- tBID [cytosol]: level 1 if S_160 = 1 and (S_197 = 1 or S_86 = 1); otherwise 0
   inputs: BID [cytosol] (activates), CASP2 [cytosol] (activates), CASP8 [cytosol] (activates)
- TICAM1 [cytosol]: level 1 if S_232 = 1; otherwise 0
   inputs: External_Activator [extracellular] (activates)
- TNFSF10gene [cytosol]: level 1 if S_115 = 1 or S_242 = 1; otherwise 0
   inputs: IRF5_IRF5nucleus [cytosol] (activates), IRF1_IRF1nucleus [cytosol] (activates)
- CIITAgene [cytosol]: level 1 if S_309 = 1 or S_115 = 1; otherwise 0
   inputs: IRF2 [cytosol] (activates), IRF1_IRF1nucleus [cytosol] (activates)
- EIF2AK2gene [cytosol]: level 1 if S_36 = 1 or S_115 = 1; otherwise 0
   inputs: ISGF3nucleus [cytosol] (activates), IRF1_IRF1nucleus [cytosol] (activates)
- CREBBP [cytosol]: level 1 if S_232 = 1; otherwise 0
   inputs: External_Activator [extracellular] (activates)
- SOCS1 [cytosol]: level 1 if S_232 = 1; otherwise 0
   inputs: External_Activator [extracellular] (activates)
- IKBKB [cytosol]: level 1 if S_232 = 1; otherwise 0
   inputs: External_Activator [extracellular] (activates)
- IKBKG [cytosol]: level 1 if S_232 = 1; otherwise 0
   inputs: External_Activator [extracellular] (activates)
- JAK2 [cytosol]: level 1 if S_232 = 1; otherwise 0
   inputs: External_Activator [extracellular] (activates)
- TRAF5 [cytosol]: level 1 if S_232 = 1; otherwise 0
   inputs: External_Activator [extracellular] (activates)
- IRF1_IRF1nucleus [cytosol]: level 1 if S_187 = 1; otherwise 0
   inputs: IRF1_IRF1cytoplasm [cytosol] (activates)
- TRAF6 [cytosol]: level 1 if S_232 = 1; otherwise 0
   inputs: External_Activator [extracellular] (activates)
- IRF4 [cytosol]: level 1 if S_232 = 1; otherwise 0
   inputs: External_Activator [extracellular] (activates)
- RELA_p65 [cytosol]: level 1 if S_278 = 1; otherwise 0
   inputs: RELA_NFKB1_Activator [extracellular] (activates)
- Fragmented_DNAnucleus [cytosol]: level 1 if S_230 = 1 and (S_240 = 1 or S_267 = 1); otherwise 0
   inputs: ENDOGnucleus [cytosol] (activates), PDCD8nucleus [cytosol] (activates), DNA [cytosol] (activates)
- BIRC4gene [cytosol]: level 1 if S_301 = 1; otherwise 0
   inputs: RELAp65_NFBK1p50nucleus [cytosol] (activates)
- LMNA [cytosol]: level 1 if S_232 = 1; otherwise 0
   inputs: External_Activator [extracellular] (activates)
- IRF3_IRF5nucleus [cytosol]: level 1 if S_210 = 1; otherwise 0
   inputs: IRF3_IRF5cytoplasm [cytosol] (activates)
- PTP [cytosol]: level 1 if S_232 = 1; otherwise 0
   inputs: External_Activator [extracellular] (activates)
- MAP3K7IP2 [cytosol]: level 1 if S_232 = 1; otherwise 0
   inputs: External_Activator [extracellular] (activates)
- TLR7 [cytosol]: level 1 if S_232 = 1; otherwise 0
   inputs: External_Activator [extracellular] (activates)
- Viral_Bacterial_CpG [cytosol]: level 1 if S_237 = 1 or S_80 = 1; otherwise 0
   inputs: Virus [extracellular] (activates), Bacteria [extracellular] (activates)
- HIST2H4gene [cytosol]: level 1 if S_309 = 1 or S_115 = 1; otherwise 0
   inputs: IRF2 [cytosol] (activates), IRF1_IRF1nucleus [cytosol] (activates)
- IRF5_IRF5cytoplasm [cytosol]: level 1 if S_140 = 1; otherwise 0
   inputs: IRF5 [cytosol] (activates)
- TIRAP [cytosol]: level 1 if S_232 = 1; otherwise 0
   inputs: External_Activator [extracellular] (activates)
- TLR9_TLR9 [cytosol]: level 1 if S_32 = 1 and S_126 = 1; otherwise 0
   inputs: TLR9 [cytosol] (activates), Viral_Bacterial_CpG [cytosol] (activates)